MNXR187883: phosphatidylinositol deacylase

Reaction: L-1-phosphatidyl-inositols (MNXM1105988) + H2O (WATER) = 1-Acylglycerophosphoinositol (MNXM1370033) + Carboxylates (MNXM496984)
Not balanced or not checked.
EC numbers: 3.1.1.52 (phosphatidylinositol deacylase)

The same reaction in each source database:
- ModelSEED rxn48243: H2O + L-1-phosphatidyl-inositols = H+ + 1-Acylglycerophosphoinositol + Carboxylates
